Haiman2020 - Full Kinase Regulatory Model of Erythrocyte Glycolysis (BioModels MODEL2012150001): PFK amp c activation
Organism: an unnamed organism
4 reactions.

1. pfk_R0-amp binding
   AMP + PFK (pfk_R0_c) <=> PFK-amp complex (pfk_R1_c)  (cytosol)

2. pfk_R1-amp binding
   AMP + PFK-amp complex (pfk_R1_c) <=> PFK-amp complex (pfk_R2_c)  (cytosol)

3. pfk_R2-amp binding
   AMP + PFK-amp complex (pfk_R2_c) <=> PFK-amp complex (pfk_R3_c)  (cytosol)

4. pfk_R3-amp binding
   AMP + PFK-amp complex (pfk_R3_c) <=> PFK-amp complex (pfk_R4_c)  (cytosol)